# L-serine kinase (ATP) / ParB family transcriptional regulator, heme-responsive regulator
KEGG ortholog K23371
Symbol: sbnI
EC: 2.7.1.225

Reactions catalysed:
ATP + L-Serine <=> ADP + O-Phospho-L-serine (R12344)

Pathways:
Biosynthesis of various siderophores (map00975)
Metabolic pathways (map01100)
Biosynthesis of secondary metabolites (map01110)

Modules:
Staphyloferrin B biosynthesis, L-serine => staphyloferrin B (M00875)

Functional classification:
KEGG Orthology (KO) > Brite Hierarchies > Protein families: genetic information processing > Transcription factors
Enzymes > 2. Transferases > 2.7  Transferring phosphorus-containing groups > 2.7.1  Phosphotransferases with an alcohol group as acceptor > 2.7.1.225  L-serine kinase (ATP)
Transcription factors > Prokaryotic type > Other transcription factors > Others

Cross-references:
COG: COG1475

References:
Verstraete MM et al. SbnI is a free serine kinase that generates O -phospho-l-serine for staphyloferrin B biosynthesis in Staphylococcus aureus. J Biol Chem 293:6147-6160 (2018) doi:10.1074/jbc.RA118.001875
Laakso HA et al. A Heme-responsive Regulator Controls Synthesis of Staphyloferrin B in Staphylococcus aureus. J Biol Chem 291:29-40 (2016) doi:10.1074/jbc.M115.696625
